Equation: a neolactoside nLc4Cer(d18:1(4E)) + CMP-N-acetyl-beta-neuraminate = a neolactoside IV(3)-alpha-NeuAc-nLc4Cer(d18:1(4E)) + CMP + H(+)
Left side:
- a neolactoside nLc4Cer(d18:1(4E)) [β-D-galactosyl-(1→4)-N-acetyl-β-D-glucosaminyl-(1→3)-β-D-galactosyl-(1→4)-β-D-glucosylceramide]: CHEBI:17006; formula C45H79N2O23R, charge 0; SMILES [1*]C(=O)N[C@@H](CO[C@@H]1O[C@H](CO)[C@@H](O[C@@H]2O[C@H](CO)[C@H](O)[C@H](O[C@@H]3O[C@H](CO)[C@@H](O[C@@H]4O[C@H](CO)[C@H](O)[C@H](O)[C@H]4O)[C@H](O)[C@H]3NC(C)=O)[C@H]2O)[C@H](O)[C@H]1O)[C@H](O)/C=C/CCCCCCCCCCCCC
- CMP-N-acetyl-beta-neuraminate [CMP-N-acetyl-β-neuraminate(2−)]: CHEBI:57812; formula C20H29N4O16P, charge -2; SMILES CC(=O)N[C@H]1[C@H]([C@H](O)[C@H](O)CO)O[C@](OP(=O)([O-])OC[C@H]2O[C@@H](n3ccc(N)nc3=O)[C@H](O)[C@@H]2O)(C(=O)[O-])C[C@@H]1O
Right side:
- a neolactoside IV(3)-alpha-NeuAc-nLc4Cer(d18:1(4E)) [α-N-acetylneuraminosyl-(2→3)-β-D-galactosyl-(1→4)-N-acetyl-β-D-glucosaminyl-(1→3)-β-D-galactosyl-(1→4)-β-D-glucosylceramide(1−)]: CHEBI:58665; formula C56H95N3O31R, charge -1; SMILES *C(=O)N[C@@H](CO[C@@H]1O[C@H](CO)[C@@H](O[C@@H]2O[C@H](CO)[C@H](O)[C@H](O[C@@H]3O[C@H](CO)[C@@H](O[C@@H]4O[C@H](CO)[C@H](O)[C@H](O[C@]5(C(=O)[O-])C[C@H](O)[C@@H](NC(C)=O)[C@H]([C@H](O)[C@H](O)CO)O5)[C@H]4O)[C@H](O)[C@H]3NC(C)=O)[C@H]2O)[C@H](O)[C@H]1O)[C@H](O)/C=C/CCCCCCCCCCCCC
- CMP [cytidine 5'-monophosphate(2−)]: CHEBI:60377; formula C9H12N3O8P, charge -2; SMILES Nc1ccn([C@@H]2O[C@H](COP(=O)([O-])[O-])[C@@H](O)[C@H]2O)c(=O)n1
- H(+) [hydron]: CHEBI:15378; formula H, charge 1; SMILES [H+]
Reaction SMILES (left to right): [1*]C(=O)N[C@@H](CO[C@@H]1O[C@H](CO)[C@@H](O[C@@H]2O[C@H](CO)[C@H](O)[C@H](O[C@@H]3O[C@H](CO)[C@@H](O[C@@H]4O[C@H](CO)[C@H](O)[C@H](O)[C@H]4O)[C@H](O)[C@H]3NC(C)=O)[C@H]2O)[C@H](O)[C@H]1O)[C@H](O)/C=C/CCCCCCCCCCCCC.[H][C@@]1([C@H](O)[C@H](O)CO)O[C@](OP(=O)([O-])OC[C@H]2O[C@@H](N3C=CC(N)=NC3=O)[C@H](O)[C@@H]2O)(C(=O)[O-])C[C@H](O)[C@H]1NC(C)=O>>*C(=O)N[C@@H](CO[C@@H]1O[C@H](CO)[C@@H](O[C@@H]2O[C@H](CO)[C@H](O)[C@H](O[C@@H]3O[C@H](CO)[C@@H](O[C@@H]4O[C@H](CO)[C@H](O)[C@H](O[C@]5(C(=O)[O-])C[C@H](O)[C@@H](NC(C)=O)[C@]([H])([C@H](O)[C@H](O)CO)O5)[C@H]4O)[C@H](O)[C@H]3NC(C)=O)[C@H]2O)[C@H](O)[C@H]1O)[C@H](O)/C=C/CCCCCCCCCCCCC.NC1=NC(=O)N([C@@H]2O[C@H](COP(=O)([O-])[O-])[C@@H](O)[C@H]2O)C=C1.[H+]
Status: approved, chemically balanced.
Specific form of: a neolactoside nLc4Cer + CMP-N-acetyl-beta-neuraminate = a neolactoside IV(3)-alpha-NeuAc-nLc4Cer + CMP + H(+) (RHEA:65432)

Enzymes curated in Swiss-Prot (10 proteins, 6 organisms):
- Homo sapiens (Human): ST3GAL4 (Q11206; physiological direction left-to-right; curator inference; PMID:8611500); ST3GAL6 (Q9Y274; physiological direction left-to-right; experimental; PMID:10206952)
- Bos taurus (Bovine): ST3GAL6 (Q6H8M7; physiological direction left-to-right; by similarity)
- Mus musculus (Mouse): St3gal6 (Q8VIB3; physiological direction left-to-right; by similarity); St3gal4 (Q91Y74; physiological direction left-to-right; by similarity)
- Pan troglodytes (Chimpanzee): ST3GAL4 (P61130; physiological direction left-to-right; by similarity); ST3GAL6 (Q6KB54; physiological direction left-to-right; by similarity)
- Pongo abelii (Sumatran orangutan) (Pongo pygmaeus abelii): ST3GAL6 (Q5RE85; physiological direction left-to-right; by similarity)
- Rattus norvegicus (Rat): St3gal4 (P61131; physiological direction left-to-right; by similarity); St3gal6 (P61943; physiological direction left-to-right; by similarity)

Literature: PMID:7130178, PMID:10206952

Enzyme classification: EC 2.4.3.6, N-acetyllactosaminide alpha-2,3-sialyltransferase
Gene Ontology function: GO:0008118 N-acetyllactosaminide alpha-2,3-sialyltransferase activity
Cross-references: MetaCyc 2.4.99.10-RXN; KEGG R04656; KEGG R06026
Rhea entry RHEA:18913.
